Receptor: SLITRK3
Organism: Homo sapiens
Protein name: SLIT and NTRK-like protein 3

Ligands in cell-cell communication lists:
PTPRD (Receptor-type tyrosine-protein phosphatase delta): listed by Cellinker (via LIANA), ConnectomeDB2025; most lists have ligand and receptor the other way round; inferred from the human pair; PMID 23345436
PTPRS (Receptor-type tyrosine-protein phosphatase S): listed by Cellinker (via LIANA), ConnectomeDB2025; most lists have ligand and receptor the other way round; inferred from the human pair; PMID 23345436